Transcription factor: Ctcf (CCCTC-binding factor)
Species: Mus musculus
Database: TRRUST v2
Content: regulatory links found by sentence-based text mining and checked by hand

Activated targets (1):
- Mgat5b (mannoside acetylglucosaminyltransferase 5, isoenzyme B): PMID 21771782

Repressed targets (1):
- Pax6 (paired box 6): PMID 15096508, 24806748, 17122106, 21695148

Targets, direction not stated (5):
- Atxn7 (ataxin 7): PMID 21689595
- Celsr3 (cadherin, EGF LAG seven-pass G-type receptor 3): PMID 25113559
- Csf2 (colony stimulating factor 2 (granulocyte-macrophage)): PMID 19158269
- Igf2 (insulin-like growth factor 2): PMID 20966046
- Irak2 (interleukin-1 receptor-associated kinase 2): PMID 15670593
